Kinetic measurements of one enzymatic reaction
Homo sapiens: phenylethanolamine N-methyltransferase (EC 2.1.1.28), PNMT (P11086). Source: Mode of binding of methyl acceptor substrates to the adrenaline-synthesizing enzyme phenylethanolamine N-methyltransferase: implications for catalysis (PMID 16363801).
  forward direction; rate law Sequential; recombinant; 30 °C; kcat 0.02 ± 0.001667 s^-1, kcat/Km(1-(4-Hydroxyphenyl)-2-aminoethanol) 3667 M^-1 s^-1, Km(1-(4-Hydroxyphenyl)-2-aminoethanol) 5.5e-06 ± 6e-07 M

Reaction: S-Adenosyl-L-methionine + 1-(4-Hydroxyphenyl)-2-aminoethanol <-> S-Adenosyl-L-homocysteine + Synephrine (SABIO-RK)